Organism: Homo sapiens

Regulation collected from pathway and interaction resources:
GSK3B (Glycogen synthase kinase-3 beta) inhibits [this gene product] [PhosphoSite, SIGNOR, Wang, iPTMnet; PMID 21295697]
Signalling regulators without a cited paper, each activates [this gene product]: AXIN1, FZD1, LRP6, WNT1 [Wang]
Signalling regulators without a cited paper, each acts on [this gene product]: CDK2 [PhosphoSite, iPTMnet]
E2F4 (Transcription factor E2F4) regulates transcription of [this gene product] [HTRIdb; PMID 17531812]
FOXP3 (Forkhead box protein P3) regulates transcription of [this gene product] [HTRIdb; PMID 20554955]
STAT1 (Signal transducer and activator of transcription 1-alpha/beta) regulates transcription of [this gene product] [PAZAR, ReMap, DoRothEA confidence B; PMID 17558387]
TAL1 (T-cell acute lymphocytic leukemia protein 1) regulates transcription of [this gene product] [PAZAR, ReMap, DoRothEA confidence B; PMID 21795385]
TP53 (Cellular tumor antigen p53) regulates transcription of [this gene product] [PAZAR, ReMap, DoRothEA confidence B; PMID 21394211]
TRIM28 (Transcription intermediary factor 1-beta) regulates transcription of [this gene product] [PAZAR; PMID 17542650]
Binding partners, no direction known: APC [SPIKE, Wang; PMID 20936779]; ATF7IP [HPRD, SPIKE; PMID 15231748]; CDC5L [HINT, Lit-BM-17; PMID 20467437, 17043677]; CNTNAP2 [HPRD, SPIKE; PMID 12421765, 17145710]; CNTNAP4 [HPRD, SPIKE; PMID 12421765, 17145710]; JUN [SPIKE; PMID 20936779]; MAPK9 [SPIKE; PMID 20936779]; NRCAM [HPRD, SPIKE; PMID 12421765, 17145710]; NRXN1 [HPRD, SPIKE; PMID 12421765, 17145710]; NRXN1 [HPRD, SPIKE; PMID 12421765, 17145710]; NRXN2 [HPRD, SPIKE; PMID 12421765, 17145710]; NRXN2 [HPRD, SPIKE; PMID 12421765, 17145710]; PLXND1 [HPRD, SPIKE; PMID 12421765, 17145710]; SKIL [HPRD, SPIKE; PMID 15231748]

Intercellular roles and location: intracellular, intracellular intercellular related, plasma membrane
SignaLink pathways: WNT

Target: MACF1
Identifier: O94854
Protein name: Microtubule-actin cross-linking factor 1, isoforms 6/7